Spro_3719 regulon
Salmonella typhimurium LT2, RegPrecise 3

Regulator family: GntR/MocR
Regulator locus tag: STM2803
Regulog: Spro_3719 - Enterobacteriales
Regulator type: Transcription factor
Size: 1 genes in 1 operons
Method: comparative genomics reconstruction; positions are relative to the first gene's start codon

Regulated operons:
Operon PF02627
  Site: ATATGGTCTGCT-(12)-ATATGGCTCTCT-(2)-TACAGACCATTA at -90 (score 13.9)
  PF02627 (STM2804): Carboxymuconolactone decarboxylase
